Pathway: L-threonine degradation via oxydo-reductase pathway
Organism: Aeromonas hydrophila subsp. hydrophila (strain ATCC 7966 / DSM 30187 / BCRC 13018 / CCUG 14551 / JCM 1027 / KCTC 2358 / NCIMB 9240 / NCTC 8049)

Class: Amino-acid degradation

Sub-pathway: glycine from L-threonine
Step 1 of 2: L-threonine 3-dehydrogenase, gene tdh (AHA_4235), UniProt A0KQV6, EC 1.1.1.103
  L-threonine + NAD(+) = (2S)-2-amino-3-oxobutanoate + NADH + H(+) [RHEA:13161]
  Cofactors: Zn(2+)
  Location: Cytoplasm
  Evidence for the pathway: by sequence model
